(R)-pantothenate biosynthesis in Synechococcus sp. (strain ATCC 27144 / PCC 6301 / SAUG 1402/1) (Anacystis nidulans)

Class: Cofactor biosynthesis

Sub-pathway: (R)-pantoate from 3-methyl-2-oxobutanoate
Step 1 of 2: 3-methyl-2-oxobutanoate hydroxymethyltransferase, gene panB (syc1724_c), UniProt Q5N1A6, EC 2.1.2.11
  (6R)-5,10-methylene-5,6,7,8-tetrahydrofolate + 3-methyl-2-oxobutanoate + H2O = 2-dehydropantoate + (6S)-5,6,7,8-tetrahydrofolate [RHEA:11824]
  Cofactors: Mg(2+)
  Location: Cytoplasm
  Function: Catalyzes the reversible reaction in which hydroxymethyl group from 5,10-methylenetetrahydrofolate is transferred onto alpha-ketoisovalerate to form ketopantoate.
  Evidence for the pathway: by sequence model

Sub-pathway: (R)-pantothenate from (R)-pantoate and beta-alanine
Step 1 of 1: Bifunctional pantoate ligase/cytidylate kinase, gene panC/cmk (syc0399_d), UniProt Q5N530, EC 6.3.2.1, 2.7.4.25
  (R)-pantoate + beta-alanine + ATP = (R)-pantothenate + AMP + diphosphate + H(+) [RHEA:10912]
  CMP + ATP = CDP + ADP [RHEA:11600]
  dCMP + ATP = dCDP + ADP [RHEA:25094]
  Location: Cytoplasm
  Evidence for the pathway: by sequence model
